Darkness Tremor
Organism: Homo sapiens
Source: DisGeNet, disease

Members (9):
ACHE, ADORA2A, ADRB2, ATP7A, CHRM4, CYP2D6, HTR1A, SCN8A, TRH